MNXR175166: xenobiotic-transporting ATPase

Reaction: (7R)-3-((E)-2,4-Dinitrostyryl)-7-(2-thienylacetamido)-3-cephem-4-carboxylic acid (MNXM1371351) [side 1] + H(+) (MNXM1) [side 2] + ADP (MNXM40333) [side 2] + phosphate (MNXM9) [side 2] = (7R)-3-((E)-2,4-Dinitrostyryl)-7-(2-thienylacetamido)-3-cephem-4-carboxylic acid (MNXM1371351) [side 2] + ATP (MNXM3) [side 2] + H2O (WATER) [side 2]
Mass and charge balanced. Transport between compartments.
Compounds:
- (7R)-3-((E)-2,4-Dinitrostyryl)-7-(2-thienylacetamido)-3-cephem-4-carboxylic acid (MNXM1371351; seedM:cpd25613), C21H15N4O8S2, charge -1, SMILES O=C(CC1=CC=CS1)N[C@@H]1C(=O)N2C(C(=O)[O-])=C(C=CC3=CC=C([N+](=O)[O-])C=C3[N+](=O)[O-])CS[C@H]12
- H(+) (MNXM1; mnx:PROTON), H, charge 1, SMILES [H+]
- ADP (MNXM40333; chebi:456216), C10H12N5O10P2, charge -3, SMILES NC1=NC=NC2=C1N=CN2[C@@H]1O[C@H](COP(=O)([O-])OP(=O)([O-])[O-])[C@@H](O)[C@H]1O
- phosphate (MNXM9; chebi:43474), HO4P, charge -2, SMILES [H]OP(=O)([O-])[O-]
- ATP (MNXM3; chebi:30616), C10H12N5O13P3, charge -4, SMILES NC1=NC=NC2=C1N=CN2[C@@H]1O[C@H](COP(=O)([O-])OP(=O)([O-])OP(=O)([O-])[O-])[C@@H](O)[C@H]1O
- H2O (WATER; mnx:WATER), H2O, charge 0, SMILES [H]O[H]
EC numbers: 3.6.3.44 (Transferred entry: 7.6.2.2)

The same reaction in each source database:
- ModelSEED rxn18864 (xenobiotic-transporting ATPase; 3.6.3.44-RXN.ce.metaexp.CPD-9234_CPD-9234; ATP phosphohydrolase (steroid-exporting); ATP phosphohydrolase (xenobiotic-exporting); MDR protein; P-glycoprotein; PDR protein; multidrug-resistance protein; pleiotropic-drug-resistance protein; steroid-transporting ATPase): H2O [inside] + ATP [inside] + (7R)-3-((E)-2,4-Dinitrostyryl)-7-(2-thienylacetamido)-3-cephem-4-carboxylic acid [inside] = ADP [inside] + Phosphate [inside] + H+ [inside] + (7R)-3-((E)-2,4-Dinitrostyryl)-7-(2-thienylacetamido)-3-cephem-4-carboxylic acid [outside]
